Complex: Ubiquitin E3 ligase (Fbxo32, Skp1a, Cul1, Rbx1)
Organism: Mus musculus
Source: CORUM 5.0

Subunits:
1. Cul1
2. Fbxo32
3. Rbx1
4. Skp1